Pathway: malonyl-CoA biosynthesis
Organism: Adiantum capillus-veneris (Maidenhair fern)

Class: Lipid metabolism

Sub-pathway: malonyl-CoA from acetyl-CoA
Step 1 of 1: Acetyl-coenzyme A carboxylase carboxyl transferase subunit beta, chloroplastic, gene accD, UniProt Q85FL3, EC 2.1.3.15
  N(6)-carboxybiotinyl-L-lysyl-[protein] + acetyl-CoA = N(6)-biotinyl-L-lysyl-[protein] + malonyl-CoA [RHEA:54728]
  Cofactors: Zn(2+)
  Location: Plastid, chloroplast stroma
  Function: Component of the acetyl coenzyme A carboxylase (ACC) complex. Biotin carboxylase (BC) catalyzes the carboxylation of biotin on its carrier protein (BCCP) and then the CO(2) group is transferred by the transcarboxylase to acetyl-CoA to form malonyl-CoA.
  Evidence for the pathway: by sequence model
